Heiland2019 - Two compartment model of NAD biosynthesis and consumption (BioModels MODEL1905220002)

The model is based on MODEL1905220001 but has two compartments that have different composition of the biosynthetic enzymes NADA and NamPT. One compartment contains in addition NNMT, the other one does not. Both compartments are competing for a common Nam source.

Compartments: Cytosol (size 1); NamPT_compartment (size 0.001); NADA_compartment (size 0.001)

Species
- Gln [NamPT_compartment]: symbol Gln_NamPT_compartment; initial 1; fixed
- DNA_damage [NamPT_compartment]: symbol DNA_damage_NamPT_compartment; initial 1; fixed
- DNA_ADPR [NamPT_compartment]: symbol DNA_ADPR_NamPT_compartment; initial 1; fixed
- NADbound [NamPT_compartment]: symbol NADbound_NamPT_compartment; initial 1
- H3_ac [NamPT_compartment]: symbol H3_ac_NamPT_compartment; initial 1; fixed
- H3_deac [NamPT_compartment]: symbol H3_deac_NamPT_compartment; initial 1; fixed
- Glu [NamPT_compartment]: symbol Glu_NamPT_compartment; initial 1; fixed
- NR [NamPT_compartment]: symbol NR_NamPT_compartment; initial 1
- Pi [NamPT_compartment]: symbol Pi_NamPT_compartment; initial 1; fixed
- NaAD [NamPT_compartment]: symbol NaAD_NamPT_compartment; initial 0
- 1-methyl-NAM [NamPT_compartment]: symbol _1_methyl_NAM_NamPT_compartment; initial 0; fixed
- H2O [NamPT_compartment]: symbol H2O_NamPT_compartment; initial 1; fixed
- PPi [NamPT_compartment]: symbol PPi_NamPT_compartment; initial 0.012; fixed
- AMP [NamPT_compartment]: symbol AMP_NamPT_compartment; initial 1; fixed
- NMN [NamPT_compartment]: symbol NMN_NamPT_compartment; initial 0
- NA [NamPT_compartment]: symbol NA_NamPT_compartment; initial 0
- NaMN [NamPT_compartment]: symbol NaMN_NamPT_compartment; initial 0
- ADP [NamPT_compartment]: symbol ADP_NamPT_compartment; initial 1; fixed
- SAM [NamPT_compartment]: symbol SAM_NamPT_compartment; initial 0.08; fixed
- SAH [NamPT_compartment]: symbol SAH_NamPT_compartment; initial 1; fixed
- NAM [NamPT_compartment]: symbol NAM_NamPT_compartment; initial 0
- NAD [NamPT_compartment]: symbol NAD_NamPT_compartment; initial 0
- NAR [NamPT_compartment]: symbol NAR_NamPT_compartment; initial 0
- PRPP [NamPT_compartment]: symbol PRPP_NamPT_compartment; initial 1; fixed
- ATP [NamPT_compartment]: symbol ATP_NamPT_compartment; initial 1; fixed
- Gln [NADA_compartment]: symbol Gln_NADA_compartment; initial 1; fixed
- DNA_damage [NADA_compartment]: symbol DNA_damage_NADA_compartment; initial 1; fixed
- DNA_ADPR [NADA_compartment]: symbol DNA_ADPR_NADA_compartment; initial 1; fixed
- NADbound [NADA_compartment]: symbol NADbound_NADA_compartment; initial 1
- H3_ac [NADA_compartment]: symbol H3_ac_NADA_compartment; initial 1; fixed
- H3_deac [NADA_compartment]: symbol H3_deac_NADA_compartment; initial 1; fixed
- Glu [NADA_compartment]: symbol Glu_NADA_compartment; initial 1; fixed
- NR [NADA_compartment]: symbol NR_NADA_compartment; initial 1
- Pi [NADA_compartment]: symbol Pi_NADA_compartment; initial 1; fixed
- NaAD [NADA_compartment]: symbol NaAD_NADA_compartment; initial 0
- H2O [NADA_compartment]: symbol H2O_NADA_compartment; initial 1; fixed
- PPi [NADA_compartment]: symbol PPi_NADA_compartment; initial 0.012; fixed
- AMP [NADA_compartment]: symbol AMP_NADA_compartment; initial 1; fixed
- NMN [NADA_compartment]: symbol NMN_NADA_compartment; initial 0
- NA [NADA_compartment]: symbol NA_NADA_compartment; initial 0
- NaMN [NADA_compartment]: symbol NaMN_NADA_compartment; initial 0
- ADP [NADA_compartment]: symbol ADP_NADA_compartment; initial 1; fixed
- NAM [NADA_compartment]: symbol NAM_NADA_compartment; initial 0
- NAD [NADA_compartment]: symbol NAD_NADA_compartment; initial 0
- NAR [NADA_compartment]: symbol NAR_NADA_compartment; initial 0
- PRPP [NADA_compartment]: symbol PRPP_NADA_compartment; initial 1; fixed
- ATP [NADA_compartment]: symbol ATP_NADA_compartment; initial 1; fixed
- Nam_ex [Cytosol]: initial 1

Reactions
1. NMN-efflux[0]: NMN [NamPT_compartment] => (nothing)
   rate = NamPT_compartment * cell_division_rate * NMN_NamPT_compartment
2. NAPRT[0]: NA [NamPT_compartment] + ATP [NamPT_compartment] + PRPP [NamPT_compartment] => NaMN [NamPT_compartment] + ADP [NamPT_compartment] + PPi [NamPT_compartment]
   rate = NamPT_compartment * TwosubstratesMMs2constant(E_T, turnover, NA_NamPT_compartment, ATP_NamPT_compartment, scaling, Km)
   with E_T = 10, turnover = 3.3, scaling = 0.001, Km = 0.00015
   EC 2.4.2.11, PMID 18823127
3. NMNAT1-NMN[0]: NMN [NamPT_compartment] + ATP [NamPT_compartment] <=> NAD [NamPT_compartment] + PPi [NamPT_compartment]
   modifiers: NaMN [NamPT_compartment] (lowers the rate), NaAD [NamPT_compartment] (lowers the rate)
   rate = NamPT_compartment * Competitie_inhibition_two_substrates_s2_const_scaling(E_T_NMNAT, scaling, kcat_A, NMN_NamPT_compartment, Km_A, kcat_PA, NAD_NamPT_compartment, Km_PA, NaMN_NamPT_compartment, Km_B, NaAD_NamPT_compartment, Km_PB)
   with scaling = 0.001, kcat_A = 53.8, Km_A = 0.0223, kcat_PA = 129.1, Km_PA = 0.059, Km_B = 0.0677, Km_PB = 0.502
   EC 2.7.7.18, PMID 17402747, PMID 16118205
4. NMNAT1-NaMN[0]: NaMN [NamPT_compartment] <=> NaAD [NamPT_compartment]
   modifiers: NMN [NamPT_compartment] (lowers the rate), NAD [NamPT_compartment] (lowers the rate)
   rate = NamPT_compartment * Competitie_inhibition_two_substrates_s2_const_scaling(E_T_NMNAT, scaling, kcat_A, NaMN_NamPT_compartment, Km_A, kcat_PA, NaAD_NamPT_compartment, Km_PA, NMN_NamPT_compartment, Km_B, NAD_NamPT_compartment, Km_PB)
   with scaling = 0.001, kcat_A = 42.9, Km_A = 0.0677, kcat_PA = 103.8, Km_PA = 0.502, Km_B = 22.3, Km_PB = 0.059
   EC 2.7.7.1, EC 2.7.7.18, PMID 16118205, PMID 17402747
5. NADS[0]: NaAD [NamPT_compartment] + ATP [NamPT_compartment] + Gln [NamPT_compartment] + H2O [NamPT_compartment] => Glu [NamPT_compartment] + NAD [NamPT_compartment] + PPi [NamPT_compartment] + AMP [NamPT_compartment]
   rate = NamPT_compartment * TwosubstratesMMs2constant(E_T, turnover, NaAD_NamPT_compartment, ATP_NamPT_compartment, scaling, Km)
   with E_T = 10, turnover = 21, scaling = 0.001, Km = 0.19
   EC 6.3.5.1, PMID 4340699
6. NT5-NMN[0]: NMN [NamPT_compartment] + H2O [NamPT_compartment] => NR [NamPT_compartment]
   rate = NamPT_compartment * MM_with_ET_and_scaling(ET, scaling, kcat, NMN_NamPT_compartment, Km)
   with ET = 10, scaling = 0.001, kcat = 0.5, Km = 5
   EC 3.1.3.5, PMID 26385918
   KM and Kcat for CN-III
7. PNP-NR[0]: NR [NamPT_compartment] + Pi [NamPT_compartment] => NAM [NamPT_compartment]
   modifier: NAR [NamPT_compartment]
   rate = NamPT_compartment * TwosubstratesMMs2constant(E_T, turnover, NR_NamPT_compartment, Pi_NamPT_compartment, scaling, Km)
   with E_T = 10, turnover = 40, scaling = 0.001, Km = 1.48
   PMID 9030766
8. NNMT[0]: NAM [NamPT_compartment] + SAM [NamPT_compartment] => 1-methyl-NAM [NamPT_compartment] + SAH [NamPT_compartment]
   rate = NamPT_compartment * Two_substrate_product_inhibiton_scaling(ET, scaling, Kcat, _1_methyl_NAM_NamPT_compartment, Ki, Kma, Kmb, NAM_NamPT_compartment, SAM_NamPT_compartment)
   with ET = 10, scaling = 0.001, Kcat = 8.1, Ki = 0.06, Kma = 0.0018, Kmb = 0.4
   EC 2.1.1.1, PMID 8182091, PMID 2963591
9. Nam-efflux[0]: NAM [NamPT_compartment] => (nothing)
   rate = NamPT_compartment * cell_division_rate * NAM_NamPT_compartment
10. NT5-NaMN[0]: NaMN [NamPT_compartment] + H2O [NamPT_compartment] => NAR [NamPT_compartment]
   rate = NamPT_compartment * MM_with_ET_and_scaling(ET, scaling, kcat, NaMN_NamPT_compartment, Km)
   with ET = 10, scaling = 0.001, kcat = 2.8, Km = 3.5
   PMID 26385918
   Km and Kcat from CN-II
11. SIRT[0]: NAD [NamPT_compartment] + H3_ac [NamPT_compartment] => NAM [NamPT_compartment] + H3_deac [NamPT_compartment]
   rate = NamPT_compartment * Product_inhibition_two_susbtrates_s2_const_scaling(ET, scaling, Kcat, NAD_NamPT_compartment, H3_ac_NamPT_compartment, Km, NAM_NamPT_compartment, Ki)
   with ET = 10, scaling = 0.001, Kcat = 0.67, Km = 0.029, Ki = 0.06
   EC 3.5.1.-
12. NAD-consumption without Nam inhibition[0]: NAD [NamPT_compartment] => NAM [NamPT_compartment]
   rate = NamPT_compartment * MM_with_ET_and_scaling(ET, scaling, kcat, NAD_NamPT_compartment, Km)
   with ET = 10, scaling = 0.001, kcat = 1, Km = 1
13. NADA[0]: NAM [NamPT_compartment] + H2O [NamPT_compartment] => NA [NamPT_compartment]
   rate = NamPT_compartment * Product_inhibition_scaling(ET, scaling, Kcat, NAM_NamPT_compartment, Km, NA_NamPT_compartment, Ki)
   with ET = 0, scaling = 0.001, Kcat = 0.69, Km = 0.009, Ki = 0.1
   EC 3.5.1.19, PMID 22229411
14. NAM import[0]: Nam_ex [Cytosol] <=> NAM [NamPT_compartment]
   rate = NamPT_compartment * (Nam_transporter * Nam_ex - Nam_transporter * NAM_NamPT_compartment)
   cell size HeLa 3e-12 l fibro blast 1e-12l maximal E. coli uptake NA http://www.jbc.org/content/248/14/5144.full.pdf 630 molceules per cell and s thus approx. 1 miktoM/ls HeLa (epithelial; 8.2 ± 0.3 fmol/10 min), NIH-3T3 cells : The apparent Km of NAD transport was ∼190 μM while the Vmax was 429 pmol/well/10 min. http://www.jbc.org/content/283/10/6367.full (1.2e6 cells per well according to thermo fisher cell culture specifications) thus approx. 0.2 mikroM/s 15mg uptake per 60kg body = 2.5e-8 mmol/ls
15. NAMPT[0]: NAM [NamPT_compartment] + PRPP [NamPT_compartment] => NMN [NamPT_compartment] + Pi [NamPT_compartment]
   modifier: NAD [NamPT_compartment] (lowers the rate)
   rate = NamPT_compartment * Competitive_inhibition_scaling(ET, scaling, Kcat_NamPRT, NAM_NamPT_compartment, Km_NamPRT, NAD_NamPT_compartment, Ki)
   with ET = 400, scaling = 0.001, Ki = 0.0021
   EC 2.4.2.12, PMID 18823127
16. NAR-efflux[0]: NAR [NamPT_compartment] => (nothing)
   rate = NamPT_compartment * cell_division_rate * NAR_NamPT_compartment
17. NA-efflux[0]: NA [NamPT_compartment] => (nothing)
   rate = NamPT_compartment * cell_division_rate * NA_NamPT_compartment
18. NAD-binding[0]: NAD [NamPT_compartment] <=> NADbound [NamPT_compartment]
   rate = NamPT_compartment * (k1 * NAD_NamPT_compartment - k2 * NADbound_NamPT_compartment)
   with k1 = 100, k2 = 10
19. NRK1-NaMN[0]: NAR [NamPT_compartment] => NaMN [NamPT_compartment]
   modifier: NR [NamPT_compartment]
   rate = NamPT_compartment * MM_with_ET_and_scaling(ET, scaling, kcat, NAR_NamPT_compartment, Km)
   with ET = 10, scaling = 0.001, kcat = 0.23, Km = 0.0034
   EC 2.7.1.173, PMID 19027704
   Kcat calculated from vmax of purified enzyme (600nmol/min*mg) using an MW of 23193 g/mol for NMN
20. PNP-NAR[0]: NAR [NamPT_compartment] + Pi [NamPT_compartment] => NA [NamPT_compartment]
   modifier: NR [NamPT_compartment]
   rate = NamPT_compartment * TwosubstratesMMs2constant(E_T, turnover, NAR_NamPT_compartment, Pi_NamPT_compartment, scaling, Km)
   with E_T = 10, turnover = 40, scaling = 0.001, Km = 1.48
   EC 2.4.2.1, PMID 9030766
   Parameter have to be adjusted for NAR...currently NR affinities are used
21. NR-efflux[0]: NR [NamPT_compartment] => (nothing)
   rate = NamPT_compartment * cell_division_rate * NR_NamPT_compartment
22. NRK1-NMN[0]: NR [NamPT_compartment] => NMN [NamPT_compartment]
   modifier: NAR [NamPT_compartment]
   rate = NamPT_compartment * MM_with_ET_and_scaling(ET, scaling, kcat, NR_NamPT_compartment, Km)
   with ET = 10, scaling = 0.001, kcat = 0.23, Km = 0.0034
   PMID 19027704
   Kcat calculated from vmax of purified enzyme (600nmol/min*mg) using an MW of 23193 g/mol
23. NMN-efflux[1]: NMN [NADA_compartment] => (nothing)
   rate = NADA_compartment * celldivision_pathogen * NMN_NADA_compartment
24. NAPRT[1]: NA [NADA_compartment] + ATP [NADA_compartment] + PRPP [NADA_compartment] => NaMN [NADA_compartment] + ADP [NADA_compartment] + PPi [NADA_compartment]
   rate = NADA_compartment * TwosubstratesMMs2constant(E_T, turnover, NA_NADA_compartment, ATP_NADA_compartment, scaling, Km)
   with E_T = 10, turnover = 3.3, scaling = 0.001, Km = 0.00015
   EC 2.4.2.11, PMID 18823127
25. NMNAT1-NMN[1]: NMN [NADA_compartment] + ATP [NADA_compartment] <=> NAD [NADA_compartment] + PPi [NADA_compartment]
   modifiers: NaMN [NADA_compartment] (lowers the rate), NaAD [NADA_compartment] (lowers the rate)
   rate = NADA_compartment * Competitie_inhibition_two_substrates_s2_const_scaling(E_T_NMNAT, scaling, kcat_A, NMN_NADA_compartment, Km_A, kcat_PA, NAD_NADA_compartment, Km_PA, NaMN_NADA_compartment, Km_B, NaAD_NADA_compartment, Km_PB)
   with scaling = 0.001, kcat_A = 53.8, Km_A = 0.0223, kcat_PA = 129.1, Km_PA = 0.059, Km_B = 0.0677, Km_PB = 0.502
   EC 2.7.7.18, PMID 16118205, PMID 17402747
26. NMNAT1-NaMN[1]: NaMN [NADA_compartment] <=> NaAD [NADA_compartment]
   modifiers: NMN [NADA_compartment] (lowers the rate), NAD [NADA_compartment] (lowers the rate)
   rate = NADA_compartment * Competitie_inhibition_two_substrates_s2_const_scaling(E_T_NMNAT, scaling, kcat_A, NaMN_NADA_compartment, Km_A, kcat_PA, NaAD_NADA_compartment, Km_PA, NMN_NADA_compartment, Km_B, NAD_NADA_compartment, Km_PB)
   with scaling = 0.001, kcat_A = 42.9, Km_A = 0.0677, kcat_PA = 103.8, Km_PA = 0.502, Km_B = 22.3, Km_PB = 0.059
   EC 2.7.7.1, EC 2.7.7.18, PMID 16118205, PMID 17402747
27. NADS[1]: NaAD [NADA_compartment] + ATP [NADA_compartment] + Gln [NADA_compartment] + H2O [NADA_compartment] => Glu [NADA_compartment] + NAD [NADA_compartment] + PPi [NADA_compartment] + AMP [NADA_compartment]
   rate = NADA_compartment * TwosubstratesMMs2constant(E_T, turnover, NaAD_NADA_compartment, ATP_NADA_compartment, scaling, Km)
   with E_T = 10, turnover = 21, scaling = 0.001, Km = 0.19
   EC 6.3.5.1, PMID 4340699
28. NT5-NMN[1]: NMN [NADA_compartment] + H2O [NADA_compartment] => NR [NADA_compartment]
   rate = NADA_compartment * MM_with_ET_and_scaling(ET, scaling, kcat, NMN_NADA_compartment, Km)
   with ET = 10, scaling = 0.001, kcat = 0.5, Km = 5
   EC 3.1.3.5, PMID 26385918
   KM and Kcat for CN-III
29. PNP-NR[1]: NR [NADA_compartment] + Pi [NADA_compartment] => NAM [NADA_compartment]
   modifier: NAR [NADA_compartment]
   rate = NADA_compartment * TwosubstratesMMs2constant(E_T, turnover, NR_NADA_compartment, Pi_NADA_compartment, scaling, Km)
   with E_T = 10, turnover = 40, scaling = 0.001, Km = 1.48
   PMID 9030766
30. Nam-efflux[1]: NAM [NADA_compartment] => (nothing)
   rate = NADA_compartment * celldivision_pathogen * NAM_NADA_compartment
31. NT5-NaMN[1]: NaMN [NADA_compartment] + H2O [NADA_compartment] => NAR [NADA_compartment]
   rate = NADA_compartment * MM_with_ET_and_scaling(ET, scaling, kcat, NaMN_NADA_compartment, Km)
   with ET = 10, scaling = 0.001, kcat = 2.8, Km = 3.5
   PMID 26385918
   Km and Kcat from CN-II
32. SIRT[1]: NAD [NADA_compartment] + H3_ac [NADA_compartment] => NAM [NADA_compartment] + H3_deac [NADA_compartment]
   rate = NADA_compartment * Product_inhibition_two_susbtrates_s2_const_scaling(ET, scaling, Kcat, NAD_NADA_compartment, H3_ac_NADA_compartment, Km, NAM_NADA_compartment, Ki)
   with ET = 10, scaling = 0.001, Kcat = 0.67, Km = 0.029, Ki = 0.06
   EC 3.5.1.-
33. NAD-consumption without Nam inhibition[1]: NAD [NADA_compartment] => NAM [NADA_compartment]
   rate = NADA_compartment * MM_with_ET_and_scaling(ET, scaling, kcat, NAD_NADA_compartment, Km)
   with ET = 10, scaling = 0.001, kcat = 1, Km = 1
34. NADA[1]: NAM [NADA_compartment] + H2O [NADA_compartment] => NA [NADA_compartment]
   rate = NADA_compartment * Product_inhibition_scaling(ET, scaling, Kcat, NAM_NADA_compartment, Km, NA_NADA_compartment, Ki)
   with ET = 400, scaling = 0.001, Kcat = 0.69, Km = 0.009, Ki = 0.1
   EC 3.5.1.19, PMID 22229411
35. NAM import[1]: Nam_ex [Cytosol] <=> NAM [NADA_compartment]
   rate = NADA_compartment * (Nam_transporter * Nam_ex - Nam_transporter * NAM_NADA_compartment)
   cell size HeLa 3e-12 l fibro blast 1e-12l maximal E. coli uptake NA http://www.jbc.org/content/248/14/5144.full.pdf 630 molceules per cell and s thus approx. 1 miktoM/ls HeLa (epithelial; 8.2 ± 0.3 fmol/10 min), NIH-3T3 cells : The apparent Km of NAD transport was ∼190 μM while the Vmax was 429 pmol/well/10 min. http://www.jbc.org/content/283/10/6367.full (1.2e6 cells per well according to thermo fisher cell culture specifications) thus approx. 0.2 mikroM/s 15mg uptake per 60kg body = 2.5e-8 mmol/ls
36. NAMPT[1]: NAM [NADA_compartment] + PRPP [NADA_compartment] => NMN [NADA_compartment] + Pi [NADA_compartment]
   modifier: NAD [NADA_compartment]
   rate = NADA_compartment * Competitive_inhibition_scaling(ET, scaling, Kcat_NamPRT, NAM_NADA_compartment, Km_NamPRT, NAD_NADA_compartment, Ki)
   with ET = 0, scaling = 0.001, Ki = 0.0021
   EC 2.4.2.12, PMID 18823127
37. NAR-efflux[1]: NAR [NADA_compartment] => (nothing)
   rate = NADA_compartment * celldivision_pathogen * NAR_NADA_compartment
38. NA-efflux[1]: NA [NADA_compartment] => (nothing)
   rate = NADA_compartment * celldivision_pathogen * NA_NADA_compartment
39. NAD-binding[1]: NAD [NADA_compartment] <=> NADbound [NADA_compartment]
   rate = NADA_compartment * (k1 * NAD_NADA_compartment - k2 * NADbound_NADA_compartment)
   with k1 = 100, k2 = 10
40. NRK1-NaMN[1]: NAR [NADA_compartment] => NaMN [NADA_compartment]
   modifier: NR [NADA_compartment]
   rate = NADA_compartment * MM_with_ET_and_scaling(ET, scaling, kcat, NAR_NADA_compartment, Km)
   with ET = 10, scaling = 0.001, kcat = 0.23, Km = 0.0034
   EC 2.7.1.173, PMID 19027704
   Kcat calculated from vmax of purified enzyme (600nmol/min*mg) using an MW of 23193 g/mol for NMN
41. PNP-NAR[1]: NAR [NADA_compartment] + Pi [NADA_compartment] => NA [NADA_compartment]
   modifier: NR [NADA_compartment]
   rate = NADA_compartment * TwosubstratesMMs2constant(E_T, turnover, NAR_NADA_compartment, Pi_NADA_compartment, scaling, Km)
   with E_T = 10, turnover = 40, scaling = 0.001, Km = 1.48
   EC 2.4.2.1, PMID 9030766
   Parameter have to be adjusted for NAR...currently NR affinities are used
42. NR-efflux[1]: NR [NADA_compartment] => (nothing)
   rate = NADA_compartment * celldivision_pathogen * NR_NADA_compartment
43. NRK1-NMN[1]: NR [NADA_compartment] => NMN [NADA_compartment]
   modifier: NAR [NADA_compartment]
   rate = NADA_compartment * MM_with_ET_and_scaling(ET, scaling, kcat, NR_NADA_compartment, Km)
   with ET = 10, scaling = 0.001, kcat = 0.23, Km = 0.0034
   PMID 19027704
   Kcat calculated from vmax of purified enzyme (600nmol/min*mg) using an MW of 23193 g/mol
44. NAD-efflux[0]: NAD [NamPT_compartment] => (nothing)
   rate = NamPT_compartment * cell_division_rate * NAD_NamPT_compartment
45. NAD-efflux[1]: NAD [NADA_compartment] => (nothing)
   rate = NADA_compartment * celldivision_pathogen * NAD_NADA_compartment
46. Nam uptake: (nothing) => Nam_ex [Cytosol]
   rate = NADA_compartment * Constant_flux__irreversible(v)
   with v = 1e-05
   cell size HeLa 3e-12 l fibro blast 1e-12l maximal E. coli uptake NA http://www.jbc.org/content/248/14/5144.full.pdf 630 molceules per cell and s thus approx. 1 miktoM/ls HeLa (epithelial; 8.2 ± 0.3 fmol/10 min), NIH-3T3 cells : The apparent Km of NAD transport was ∼190 μM while the Vmax was 429 pmol/well/10 min. http://www.jbc.org/content/283/10/6367.full (1.2e6 cells per well according to thermo fisher cell culture specifications) thus approx. 0.2 mikroM/s 15mg uptake per 60kg body = 2.5e-8 mmol/ls

Rules and equations
- cell_division_rate = ModelValue_5
- celldivision_pathogen = ModelValue_5

Functions
- Two_substrate_product_inhibiton_scaling(ET, scaling, Kcat, I, Ki, Kma, Kmb, B, A) = ET * scaling * Kcat * A * B / (Kma * (Kmb + B) * (1 + I / Ki) + A * Kmb + A * B)
- Product_inhibition_two_susbtrates_s2_const_scaling(ET, scaling, Kcat, S1, S2, Km, I, Ki) = ET * scaling * Kcat * S1 * S2 / ((Km + S1) * (1 + I / Ki))
- Competitie_inhibition_two_substrates_s2_const_scaling(E_T, scaling, kcat_A, A, Km_A, kcat_PA, PA, Km_PA, B, Km_B, PB, Km_PB) = E_T * scaling * (kcat_A * A / Km_A - kcat_PA * PA / Km_PA) / (1 + A / Km_A + B / Km_B + PA / Km_PA + PB / Km_PB)
- Constant_flux__irreversible(v) = v
- MM_with_ET_and_scaling(ET, scaling, kcat, S, Km) = ET * scaling * kcat * S / (Km + S)
- Product_inhibition_scaling(ET, scaling, Kcat, S, Km, I, Ki) = ET * scaling * Kcat * S / (Km + S + Km * I / Ki)
- Competitive_inhibition_scaling(ET, scaling, Kcat, S, Km, I, Ki) = ET * scaling * Kcat * S / (Km + S + Km * I / Ki)
- TwosubstratesMMs2constant(E_T, turnover, s1, s2, scaling, Km) = E_T * turnover * s1 * s2 * scaling / (Km + s1)

Parameters
Nam_transporter (Nam transporter) = 100; Km_NamPRT (Km NamPRT) = 5e-06; Kcat_NamPRT (Kcat NamPRT) = 0.0077; cell_devision_all (cell devision all) = 2.8e-05; E_T_NMNAT (E_T NMNAT) = 10; ModelValue_5 (Initial for cell devision all) = 2.8e-05

Initial assignments
- ModelValue_5 = cell_devision_all